Reaction: O2 + 3-Methoxybenzyl alcohol <-> H2O2 + 3-Methoxybenzaldehyde (SABIO-RK)
MetaNetX Reaction: MNXR129596

Pleurotus eryngii: aryl-alcohol oxidase (EC 1.1.3.7).
  3-Methoxybenzyl alcohol + O2 => 3-Methoxybenzaldehyde + H2O2; rate law Michaelis-Menten; recombinant; pH 6, 24 °C; kcat/Km(3-Methoxybenzyl alcohol) 6.5e+04 ± 2.4e+04 M^-1 s^-1, concentration(3-Methoxybenzyl alcohol) 0 to 0.008 M, Km(3-Methoxybenzyl alcohol) 0.000227 ± 0.000105 M, kcat 15 ± 2 s^-1
Also curated for: Pleurotus eryngii EC 1.1.3.7 aryl-alcohol oxidase (PMID 15813702).